Relations of Homo sapiens 7,8-dihydroneopterin 3'-triphosphate(4-) in Recon X, through Pathway Commons
These relations were computed from reaction records, so a cited paper may support only one of the underlying steps.

7,8-dihydroneopterin 3'-triphosphate(4-) is produced from 7,8-dihydroneopterin [PMID 1730777]; GTP(4-) [PMID 7663943, 8068008, 10727395]; water [PMID 7663943, 8068008, 10727395].
7,8-dihydroneopterin 3'-triphosphate(4-) is used to produce 7,8-dihydroneopterin [PMID 1730777]; dyspropterin [PMID 3536512, 7563095, 8137809, 8307017, 10531334, 10727395]; triphosphate(5-) [PMID 10727395].